isobavachalcone
Danio rerio, Comparative Toxicogenomics Database, MeSH C468754

Isobavachalcone results in decreased expression of mRNA:
- fth1a, GPX4, slc40a1, slc7a11, TF (PMID 38581191)

Isobavachalcone results in increased expression of mRNA:
- gsto2, sod1 (PMID 38400677)
- ASCL4 (PMID 38581191)

Isobavachalcone results in increased activity of protein:
- got1, gpt (PMID 38581191)

Isobavachalcone results in decreased activity of protein:
- cat (PMID 38581191)

Interactions in context:
- [Phenylthiourea co-treated with isobavachalcone] results in increased expression of BAXA mRNA (PMID 38400677)
- [Phenylthiourea co-treated with isobavachalcone] results in increased expression of BCL2A mRNA (PMID 38400677)
- [Phenylthiourea co-treated with isobavachalcone] results in decreased expression of CAT mRNA (PMID 38400677)
- [Phenylthiourea co-treated with isobavachalcone] results in decreased expression of CPT1AA mRNA (PMID 38400677)
- [Phenylthiourea co-treated with isobavachalcone] results in decreased expression of GRIN1B mRNA (PMID 38400677)
- Phenylthiourea inhibits the reaction [isobavachalcone results in increased expression of GSTO2 mRNA] (PMID 38400677)
- [Phenylthiourea co-treated with isobavachalcone] results in increased expression of KEAP1A mRNA (PMID 38400677)
- isobavachalcone promotes the reaction [Phenylthiourea results in increased expression of ME1 mRNA] (PMID 38400677)
- isobavachalcone inhibits the reaction [Phenylthiourea results in increased expression of MGST3A mRNA] (PMID 38400677)
- isobavachalcone inhibits the reaction [Phenylthiourea results in increased expression of NQO1 mRNA] (PMID 38400677)
- [Phenylthiourea co-treated with isobavachalcone] results in decreased expression of PPARAB mRNA (PMID 38400677)
- [Phenylthiourea co-treated with isobavachalcone] results in increased expression of SCD mRNA (PMID 38400677)
- Phenylthiourea inhibits the reaction [isobavachalcone results in increased expression of SOD1 mRNA] (PMID 38400677)
- [Phenylthiourea co-treated with isobavachalcone] results in increased expression of SREBF2 mRNA (PMID 38400677)

Effects on cell and tissue processes:
- isobavachalcone results in decreased hatching, in Zygote, Embryo, Nonmammalian (PMID 38581191)
- isobavachalcone results in decreased iron ion homeostasis, in Embryo, Nonmammalian (PMID 38581191)
- isobavachalcone results in increased negative regulation of glutathione biosynthetic process, in Embryo, Nonmammalian (PMID 38581191)
- isobavachalcone results in increased negative regulation of glutathione peroxidase activity, in Embryo, Nonmammalian (PMID 38581191)
- isobavachalcone results in increased positive regulation of lipid catabolic process, in Embryo, Nonmammalian (PMID 38581191)
- [Phenylthiourea co-treated with isobavachalcone] results in increased positive regulation of lipid storage, in Embryo, Nonmammalian, Yolk Sac, Liver (PMID 38400677)
- isobavachalcone results in increased positive regulation of reactive oxygen species biosynthetic process, in Embryo, Nonmammalian (PMID 38581191)
- [Phenylthiourea co-treated with isobavachalcone] results in decreased swim bladder morphogenesis, in Embryo, Nonmammalian, Air Sacs (PMID 38400677)
